[Lys15,Arg16,Leu27]VIP-(1-7)/GRF-(8-27)-NH2
Type: peptide

Targets:
PAC1 receptor [ADCYAP1R1] (agonist; pEC50 6.0; human; PMID 11931347)
PAC1 receptor [ADCYAP1R1] (agonist; pIC50 6.0; human; PMID 11931347)
PAC1 receptor [ADCYAP1R1] (agonist, full agonist; human)
VPAC1 receptor [VIPR1] (agonist, selective; pIC50 9.0; human; PMID 9437714)
VPAC1 receptor [VIPR1] (agonist, selective; pEC50 8.3; human; PMID 11931347)
VPAC1 receptor [Vipr1] (agonist; pIC50 8.7; rat; PMID 9437714)
VPAC1 receptor [VIPR1] (agonist, selective; pIC50 7.7; human; PMID 11931347)
VPAC2 receptor [VIPR2] (agonist; pEC50 6.0; human; PMID 11931347)
VPAC2 receptor [Vipr2] (agonist; pIC50 4.5; rat; PMID 9437714)
VPAC2 receptor [VIPR2] (agonist; pIC50 6.0; human; PMID 11931347)
VPAC2 receptor [VIPR2] (agonist; pIC50 4.5; human; PMID 9437714)